17alpha-ethynylestr-5(10)-ene-3alpha,17beta-diol
Danio rerio, Comparative Toxicogenomics Database, MeSH C002029

17alpha-ethynylestr-5(10)-ene-3alpha,17beta-diol results in decreased expression of mRNA:
- cyp19a1a (PMID 15210295)

17alpha-ethynylestr-5(10)-ene-3alpha,17beta-diol results in increased expression of mRNA:
- cyp19a1b (PMID 15210295)

Interactions in context:
- Benzo(a)pyrene inhibits the reaction [17alpha-ethynylestr-5(10)-ene-3alpha,17beta-diol results in increased expression of CYP19A2 mRNA] (PMID 15210295)
